MNXR117445: RXN-12255.c

Reaction: benzyl benzoate (MNXM3922) = Benzyl-6-hydroxy-2-cyclohexene-on-oyl (MNXM8328)
Not balanced or not checked.
Compounds:
- benzyl benzoate (MNXM3922; chebi:41237), C14H12O2, charge 0, SMILES O=C(OCC1=CC=CC=C1)C1=CC=CC=C1
- Benzyl-6-hydroxy-2-cyclohexene-on-oyl (MNXM8328; chebi:195575), C14H14O4, charge 0, SMILES O=C1CCC=CC1(O)C(=O)OCC1=CC=CC=C1

The same reaction in each source database:
- ModelSEED rxn22714 (RXN-12255.c): Benzyl benzoate = benzyl-6-hydroxy-2-cyclohexene-on-oyl
